Quillaic acid 3-O-beta-D-galactosyl-1,2-beta-D-glucuronide
KEGG compound C22653
Also called: Quillaic acid 3-O-beta-D-Gal-(1->2)-beta-D-GlcA

Properties
- Formula: C42H64O16
- Exact mass: 824.4194
- Mol weight: 824.95

Reactions
- Quillaic acid 3-O-beta-D-glucuronide + UDP-alpha-D-galactose <=> Quillaic acid 3-O-beta-D-galactosyl-1,2-beta-D-glucuronide + UDP (R13152, EC 2.4.1.-)
- Quillaic acid 3-O-beta-D-galactosyl-1,2-beta-D-glucuronide + UDP-D-xylose <=> Quillaic acid 3-O-beta-D-xylosyl-1,3-(beta-D-galactosyl-1,2)-beta-D-glucuronide + UDP (R13153, EC 2.4.2.-)
- Quillaic acid 3-O-beta-D-galactosyl-1,2-beta-D-glucuronide + UDP-L-rhamnose <=> Quillaic acid 3-O-alpha-L-rhamnosyl-1,3-(beta-D-galactosyl-1,2)-beta-D-glucuronide + UDP (R13154, EC 2.4.1.-)

Pathways
- Biosynthesis of various plant secondary metabolites (map00999)
- Metabolic pathways (map01100)
- Biosynthesis of secondary metabolites (map01110)

Modules
- QS-7 biosynthesis, 2,3-epoxysqualene => QS-7 (M00971)

Cross-references
- PubChem: 497620012
